Organism: Thauera sp. MZ1T
Source: RegPrecise 3
Regulator type: Transcription factor
Size: 6 genes in 1 operons
Method: comparative genomics reconstruction; positions are relative to the first gene's start codon

Regulated operons:
- gbtA-gbtD-gbtB-gbtC-gabD-gabT. Site: ATTGGTTC-(16)-ATTGGATC-(6)-GGGCCAAT at -105 (score 11.6). Genes: gbtA (Tmz1t_0424): Predicted gamma-aminobutyrate ABC transporter, ATP-binding component; gbtD (Tmz1t_0425): Predicted gamma-aminobutyrate ABC transporter, periplasmic binding protein; gbtB (Tmz1t_0426): Predicted gamma-aminobutyrate ABC transporter, permease component; gbtC (Tmz1t_0427): Predicted gamma-aminobutyrate ABC transporter, permease component; gabD (Tmz1t_0428): Succinate-semialdehyde dehydrogenase [NADP+] (EC 1.2.1.16); gabT (Tmz1t_0429): Gamma-aminobutyrate:alpha-ketoglutarate aminotransferase (EC 2.6.1.19).

Regulon: GabR regulon
Biological process: Gamma-aminobutyrate utilization
Effector: Gamma-aminobutyric acid
Regulator family: GntR/MocR
Regulator locus tag: Tmz1t_0423
Regulog: GabR - Various betaproteobacteria
